MNXR166057: 3-oxoacyl-[acyl-carrier-protein] reductase (NADH)

Reaction: a 3-oxoacyl-[ACP] + NADH = a (3R)-hydroxyacyl-[ACP] + NAD(+)
Not balanced or not checked.
Compounds:
- a 3-oxoacyl-[ACP] (MNXM1091332; rheaG:9916)
- NADH (MNXM10; chebi:57945), C21H27N7O14P2, charge -2, SMILES NC(=O)C1=CN([C@@H]2O[C@H](COP(=O)([O-])OP(=O)([O-])OC[C@H]3O[C@@H](N4C=NC5=C4N=CN=C5N)[C@H](O)[C@@H]3O)[C@@H](O)[C@H]2O)C=CC1
- a (3R)-hydroxyacyl-[ACP] (MNXM1091346; rheaG:9945)
- NAD(+) (MNXM8; chebi:57540), C21H26N7O14P2, charge -1, SMILES NC(=O)C1=CC=C[N+]([C@@H]2O[C@H](COP(=O)([O-])OP(=O)([O-])OC[C@H]3O[C@@H](N4C=NC5=C4N=CN=C5N)[C@H](O)[C@@H]3O)[C@@H](O)[C@H]2O)=C1
EC numbers: 1.1.1.212 (3-oxoacyl-[acyl-carrier-protein] reductase (NADH))

The same reaction in each source database:
- Rhea 19913: a (3R)-hydroxyacyl-[ACP] + NAD(+) = a 3-oxoacyl-[ACP] + NADH + H(+)
